Relations of Homo sapiens PAICSP1 in Comparative Toxicogenomics Database, through Pathway Commons

PAICSP1 is affected by aristolochic acid A [PMID 33212167].